Reaction: 1-22:6(4Z,7Z,10Z,13Z,16Z,19Z)-2-lysophosphatidylcholine + (8Z,11Z,14Z)-eicosatrienoyl-CoA = Phosphatidylcholine(22:6(4Z,7Z,10Z,13Z,16Z,19Z)/20:3(8Z,11Z,14Z)) + CoA
Not balanced or not checked.
Compounds:
- 1-22:6(4Z,7Z,10Z,13Z,16Z,19Z)-2-lysophosphatidylcholine (MNXM1091655; biggM:1agpc226)
- (8Z,11Z,14Z)-eicosatrienoyl-CoA (MNXM1104037; chebi:74264), C41H64N7O17P3S, charge -4, SMILES CCCCC/C=C\C/C=C\C/C=C\CCCCCCC(=O)SCCNC(=O)CCNC(=O)[C@H](O)C(C)(C)COP(=O)([O-])OP(=O)([O-])OC[C@H]1O[C@@H](N2C=NC3=C2N=CN=C3N)[C@H](O)[C@@H]1OP(=O)([O-])[O-]
- Phosphatidylcholine(22:6(4Z,7Z,10Z,13Z,16Z,19Z)/20:3(8Z,11Z,14Z)) (MNXM1093819; biggM:pc226n3203n6)
- CoA (MNXM727276; chebi:57287), C21H32N7O16P3S, charge -4, SMILES CC(C)(COP(=O)([O-])OP(=O)([O-])OC[C@H]1O[C@@H](N2C=NC3=C2N=CN=C3N)[C@H](O)[C@@H]1OP(=O)([O-])[O-])[C@@H](O)C(=O)NCCC(=O)NCCS

The same reaction in each source database:
- BiGG: Coenzyme A + Phosphatidylcholine(22:6(4Z,7Z,10Z,13Z,16Z,19Z)/20:3(8Z,11Z,14Z)) = Dihomo-gamma-linolenyl coenzyme A + 1-22:6(4Z,7Z,10Z,13Z,16Z,19Z)-2-lysophosphatidylcholine

Names: 2-lysophosphatidylcholine O-acyl transferase (22:6(4Z,7Z,10Z,13Z,16Z,19Z)/20:3(8Z,11Z,14Z))

Source identifiers: BiGG LPCAT_DHA_DGLA_sn2_c
MetaNetX MNXR159230
